Pathway figure: Gene network analysis of RNA-Seq data from MDA-MB-231 and OVCAR3 cells
Paper: Silencing of ANKRD12 circRNA induces molecular and functional changes associated with invasive phenotypes. Thasni Karedath, et al. BMC Cancer. 2019;19:565. PMC6558796, F3
Possible Homo sapiens genes, matched automatically to the figure's text: PARP14, IFIT5, IFIT3, IFIT1, IFIT2, STAT2, MX1, IRF2, TYK2, JAK1, JAK2, SPRED1, OAS3, XAF1, THEMIS2, PDCD10, ANK1, NCAPG2, SMC4, NCAPH, DEPDC1, TDRD7, APC, ASPM, CDCA8, NUSAP1, SKP2, KIF20A, SKA2, CCND1, GINS2, PCNA, POM121, POM121C, RSAD2, CKS2

Caption: Gene network analysis of RNA-Seq data from MDA-MB-231 and OVCAR3 cells. a Gene network analysis using ingenuity pathway analysis in MDA-MB-231 cells silenced for circANKRD12 shows upregulation of Interferon, JAK/STAT, IL-12 signaling pathways. b Gene network analysis using ingenuity pathway analysis in OVCAR3 cells silenced with circANKRD12 shows downregulation of Cyclins and Cell Cycle regulation pathways
